# Medulloblastoma with extensive nodularity
Organism: Homo sapiens
Source: DisGeNet, disease

Members (3):
1. APC, CTNNB1, SUFU